Uric Acid
Coturnix japonica, Comparative Toxicogenomics Database, MeSH D014527

Effects on cell and tissue processes:
- [decamethrin affects urate metabolic process] which results in increased abundance of Uric Acid, in Serum (PMID 34216712)
